CHPF (chondroitin polymerizing factor)
Signalling relations curated in SPIKE. Organism: Homo sapiens.

- Upstream: ATM regulates (effect not stated) CHPF by phosphorylation [Matsuoka 2007, PMID 17525332]
- Interacts with: SKIL (Y2H) [PMID 15231748]; SMAD9 (Y2H) [PMID 15231748]; EXOSC10 (Y2H) [PMID 15231747]; PIN1 (Y2H) [PMID 16169070]